Relations of Homo sapiens CABYR in PhosphoSitePlus, through Pathway Commons

CABYR has its phosphorylation controlled by GSK3B [PMID 15752768].